ModelSEED biochemistry: reactions without an EC number (Primary Database) (part 106 of 108)

21104 reactions.

GDP-mannose + alpha-D-Man-(1->3)-beta-D-GlcNAc-(1->4)-alpha-D-GlcNAc-PP-undecaprenol <=> GDP + H+ + beta-D-Man-(1->4)-alpha-D-Man-(1->3)-beta-D-GlcNAc-(1->4)-alpha-D-GlcNAc-PP-Und
  unnamed reaction, rxn60234; MetaCyc RXN-21931
3 NADPH + 3 H+ + PNP => 2 H2O + 3 NADP + p-Aminophenol
  unnamed reaction, rxn60235; MetaCyc RXN-22382
UDP-glucose + Apigenin <=> UDP + Isovitexin
  unnamed reaction, rxn60236; MetaCyc RXN-22904
O2 + Reduced flavin + (R)-dihydrodaidzein <=> H2O + H+ + 2'-Hydroxydihydrodaidzein + Flavin
  unnamed reaction, rxn60237; MetaCyc RXN-11641
O2 + Eicosapentaenoic acid => 5(S)-HpEPE
  unnamed reaction, rxn60238; MetaCyc RXN-23478
H2O + p-nitrophenyl butyrate => H+ + Butyrate + PNP
  unnamed reaction, rxn60239; MetaCyc RXN-20738
alpha-D-glucopyranosyl-diphosphoundecaprenol + GDP-beta-L-fucose <=> GDP + H+ + alpha-L-Fuc-(1->3)-alpha-D-Glc-PP-Und
  unnamed reaction, rxn60240; dG'0 -2.1 +/- 0.6 kcal/mol (eQuilibrator); MetaCyc RXN0-7341
H2O + Thiocyanate + 2 Cytochromes-C-Oxidized <=> 2 H+ + S + Cyanate + 2 Cytochromes-C-Reduced
  unnamed reaction, rxn60241; MetaCyc RXN-21312
UDP-D-galacto-1,4-furanose + beta-D-GalNAc-(1->4)-alpha-L-Rha-(1->3)-alpha-D-GlcNAc-PP-undecaprenol <=> UDP + H+ + alpha-D-Galf-(1->4)-beta-D-GalNAc-(1->4)-alpha-L-Rha-(1->3)-GlcNAc-PP-undecaprenol
  unnamed reaction, rxn60242; dG'0 -2.1 +/- 0.5 kcal/mol (eQuilibrator); MetaCyc RXN-21914
D-Glucose + Kaempferol => H2O + Kaempferol 3-O-glucoside
  unnamed reaction, rxn60243; dG'0 -13.7 +/- 0.4 kcal/mol (eQuilibrator); MetaCyc RXN-22888
prostaglandin H1 <=> thromboxane A1
  unnamed reaction, rxn60244; MetaCyc RXN-23459
FADH2 + 2,6-dichlorobenzoquinone => FAD + 2,6-Dichlorohydroquinone
  unnamed reaction, rxn60245; MetaCyc RXN-20722
2 GTP + 2 H+ + bis(tungstenpterin) cofactor <=> 2 PPi + W-bis(pyranopterin guanosine dinucleotide)
  unnamed reaction, rxn60246; MetaCyc RXN-21295
Undecaprenyl diphospho N-acetyl-glucosamine + UDP-2,6-dideoxy-2-acetamidino-beta-L-galactose <=> UDP + H+ + alpha-L-FucNAm-(1->3)-alpha-D-GlcNAc-PP-undecaprenol
  unnamed reaction, rxn60247; dG'0 -2.1 +/- 0.5 kcal/mol (eQuilibrator); MetaCyc RXN-21898
UDP-GalNAc + Protein-L-serine-or-L-threonine <=> UDP + H+ + D-Gal-NAc--Glycoproteins
  unnamed reaction, rxn60248; MetaCyc 2.4.1.41-RXN
S-Adenosyl-L-methionine + BDGT-1 <=> S-Adenosyl-homocysteine + H+ + PDGT-1
  unnamed reaction, rxn60249; MetaCyc RXN-22870
O2 + n-pentane + ETR-Quinols <=> H2O + ETR-Quinones + (2R)-2-pentanol
  unnamed reaction, rxn60250; MetaCyc RXN-17665
O2 + Reduced flavin + 20-oxo-leukotriene B4 <=> H2O + 2 H+ + 20-COOH-LTB4 + Flavin
  unnamed reaction, rxn60251; MetaCyc RXN-23439
O2 + H+ + a [protein]-L-histidine-FADH2 <=> H2O + a [protein]-L-histidine-flavin-N5-oxide
  unnamed reaction, rxn60252; MetaCyc RXN-20705
O2 + 3-Indoleglycolaldehyde => H2O2 + 3-indoleglyoxal
  unnamed reaction, rxn60253; MetaCyc RXN-5403
UDP-glucose + alpha-L- QuiNAc-(1->3)-alpha-D-GlcNAc-PP-undecaprenol <=> UDP + H+ + alpha-D-Glc-(1->3)-alpha-L- QuiNAc-(1->3)-alpha-D-GlcNAc-diphospho-ditrans,octacis-undecaprenol
  unnamed reaction, rxn60254; dG'0 -1.4 +/- 0.6 kcal/mol (eQuilibrator); MetaCyc RXN-21883
Phosphoenolpyruvate + beta-D-GlcNAc-(1->3)-beta-L-Rha-(1->4)-alpha-D-GlcNAc-PP-Und => Phosphate + beta-D-GlcNAc46Pyr-(1->3)-beta-L-Rha-(1->4)-alpha-D-GlcNAc-PP-Und
  unnamed reaction, rxn60255; MetaCyc RXN-22298
O2 + 2-Oxoglutarate + Protein-Histidines <=> CO2 + Succinate + H+ + (3S)-3-hydroxy-L-histidine residue
  unnamed reaction, rxn60256; MetaCyc RXN-22839
2 O2 + H+ + Stylopine => 2 H2O2 + Coptisine
  unnamed reaction, rxn60257; MetaCyc RXN-20166
H2O + O2 + Arachidonate => H2O2 + 11-HETE
  unnamed reaction, rxn60258; MetaCyc RXN-23419
D-Glucose + 2 Cytochromes-C-Oxidized <=> 2 H+ + 2 Cytochromes-C-Reduced
  unnamed reaction, rxn60259; MetaCyc RXN-20683; not balanced as written (MI:C:-6/H:-10/O:-6)
H2O + Formaldehyde + a mycofactocinone <=> Formate + H+ + a mycofactocinol
  unnamed reaction, rxn60260; MetaCyc RXN-21248
GDP-mannose + alpha-D-Man-(1->2)-beta-D-Man-(1->3)-GlcNAc-PP-undecaprenol <=> GDP + H+ + alpha-D-Man-(1->2)-alpha-D-Man-(1->2)-beta-D-Man-(1->3)-GlcNAc-PP-undecaprenol
  unnamed reaction, rxn60261; MetaCyc RXN-21866
5 GDP-mannose + Man3-GlcNAc-PP-undecaprenol <=> 5 GDP + 5 H+ + 
  unnamed reaction, rxn60262; MetaCyc RXN-22279
NADP + D-Lyxitol <=> NADPH + H+ + D-ARABINOSE
  unnamed reaction, rxn60263; MetaCyc RXN-22816
NAD + Perillyl alcohol <=> NADH + H+ + (-)-perillyl aldehyde
  unnamed reaction, rxn60264; dG'0 6.9 +/- 0.3 kcal/mol (eQuilibrator); MetaCyc RXN-20140
Prostaglandin D2 => 2,3-dinor-11-epi-prostaglandin F2alpha
  unnamed reaction, rxn60265; MetaCyc RXN-23400; not balanced as written (MI:C:-2)
Carnitine + glycolyl-CoA <=> CoA + O-glycolyl-L-carnitine
  unnamed reaction, rxn60266; dG'0 -0.7 +/- 0.4 kcal/mol (eQuilibrator); MetaCyc RXN-21226
Ethanol + Decanoyl-CoA <=> CoA + ethyl decanoate
  unnamed reaction, rxn60267; dG'0 -1.5 +/- 0.7 kcal/mol (eQuilibrator); MetaCyc RXN3O-9876
O2 + N-(1-deoxy-D-fructos-1-yl)-6-aminohexanoate => H2O2 + H+ + (6E)-6-{[(3S,4R,5R)-3,4,5,6-tetrahydroxy-2-oxohexyl]imino}hexanoate
  unnamed reaction, rxn60268; MetaCyc RXN-22800
NAD + (-)-Norephedrine <=> NADH + H+ + Cathinone
  unnamed reaction, rxn60269; dG'0 6.2 +/- 0.3 kcal/mol (eQuilibrator); MetaCyc RXN-9339
NADPH + H+ + 4-methylzymosterol => NADP + 4alpha-methyl-cholesta-8-enol
  unnamed reaction, rxn60270; dG'0 -14.7 +/- 0.5 kcal/mol (eQuilibrator); MetaCyc RXN-20117
H2O + 3'-dehydromaltose => D-Glucose + 3-dehydro-alpha-D-glucose
  unnamed reaction, rxn60271; dG'0 -3.2 +/- 0.4 kcal/mol (eQuilibrator); MetaCyc RXN-23373
H2O + NAD + 2-hydroxyhexadecanal => NADH + 2 H+ + (R)-2-hydroxyhexadecanoate
  unnamed reaction, rxn60272; dG'0 -8.6 +/- 0.4 kcal/mol (eQuilibrator); MetaCyc RXN-20649
H2O + type-IV-prepillin <=> Cleaved-Type-IV-Prepillins + Peptide-C-terminal-Glycines
  unnamed reaction, rxn60273; MetaCyc 3.4.23.43-RXN
O2 + H+ + 2 FERROCYTOCHROME-B5 + (3beta,9beta)-4alpha-demethyl-4alpha-formyl-9,19-cyclolanost-24-en-3-ol <=> H2O + 2 FERRICYTOCHROME-B5 + (3beta,9beta)-4alpha-demethyl-4alpha-carboxy-9,19-cyclolanost-24-en-3-ol
  unnamed reaction, rxn60274; MetaCyc RXN-21828
O2 + L-Phenylalanine + Tetrahydropteridine <=> 3-Hydroxy-L-phenylalanine + a 4a-hydroxytetrahydropteridine
  unnamed reaction, rxn60275; MetaCyc RXN-13555; not balanced as written (MI:C:3/H:6/N:1/O:3/R:1)
Cholesterol + Long-Chain-Acyl-CoAs <=> CoA + a long-chain acyl-cholesterol ester
  unnamed reaction, rxn60276; MetaCyc STEROL-O-ACYLTRANSFERASE-RXN
H2O + UDP-3-O-[(3R)-3-hydroxy-13-methyltetradecanoyl]-N-acetyl-alpha-D-glucosamine <=> Acetate + UDP-3-O-[(3R)-3-hydroxy-13-methyltetradecanoyl]-alpha-D-glucosamine
  unnamed reaction, rxn60277; dG'0 -2.6 +/- 0.6 kcal/mol (eQuilibrator); MetaCyc RXN-22242
L-Lysine + D-Glucose <=> H2O + N1-(1-deoxy-D-fructos-1-yl)-L-lysine
  unnamed reaction, rxn60278; MetaCyc RXN-22777
NADPH + O2 + H+ + quinolinone A => H2O + NADP + quinolinone B
  unnamed reaction, rxn60279; MetaCyc RXN-23347
ATP + an L-amino acyl-L-seryl dipeptide residue <=> ADP + Phosphate + H+ + (S,S)-2-(C-substituted-aminomethyl)-4-acyl-2-oxazoline residue
  unnamed reaction, rxn60280; MetaCyc RXN-21185
H2O + 2-(-indol-3-ylidene)ethanol => indole-3-glycol
  unnamed reaction, rxn60281; MetaCyc RXN-21805
O2 + Griseophenone C + Reduced flavin <=> 2 H2O + H+ + Flavin + desmethyl-dehydro-dechlorogriseofulvin
  desmethyl-dehydro-dechlorogriseofulvin synthase, rxn60282; MetaCyc RXN-16544
ATP + Glycine + Clavaminate <=> ADP + Phosphate + H+ + N-glycylclavaminate
  unnamed reaction, rxn60283; dG'0 -3.8 +/- 0.6 kcal/mol (eQuilibrator); MetaCyc RXN-22223
3 H2O + a peptidoglycan internal segment (mycobacteria) + a nascent peptidoglycan (mycobacteria) <=> 4 D-Alanine + a peptidoglycan with L,D cross-links  (mycobacteria)
  unnamed reaction, rxn60284; MetaCyc RXN-11030
O2 + Reduced flavin + proatranorin IV <=> H2O + H+ + Flavin + proatranorin V
  unnamed reaction, rxn60285; MetaCyc RXN-22759
H+ + microcin C intermediate 4 => H2O + microcin C intermediate 3
  unnamed reaction, rxn60286; MetaCyc RXN-23327
O2 + Reduced flavin + 4alpha-methyl-14alpha-hydroxymethyl-5alpha-cholesta-8,24-dien-3beta-ol <=> 2 H2O + H+ + Flavin + 14alpha-formyl-4alpha-methyl-5alpha-cholesta-8,24-dien-3beta-ol
  unnamed reaction, rxn60287; MetaCyc RXN-21166
NAD + a medium-chain (3S)-3-hydroxy-2-methylacyl-CoA <=> NADH + H+ + a medium-chain 2-methyl-3-oxoacyl-CoA
  unnamed reaction, rxn60288; MetaCyc RXN-21783
CMP-KDO + alpha-Kdo-(2->6)-lipid IVA (H. pylori) => CMP + H+ + alpha-Kdo-(2->4)-alpha-Kdo-(2->6)-lipid IVA (H. pylori)
  unnamed reaction, rxn60289; MetaCyc RXN2DNV-5
NADP + isoavenasterol <=> NADPH + H+ + isoavenastenone
  unnamed reaction, rxn60290; dG'0 2.2 +/- 0.4 kcal/mol (eQuilibrator); MetaCyc RXN-22205
NAD + trans-2,3-dihydro-3-hydroxyanthranilic acid <=> NADH + 2 H+ + 3-Hydroxyanthranilate
  unnamed reaction, rxn60291; MetaCyc RXN-23299
NADP + tomatid-3-one <=> NADPH + H+ + tomatid-4-en-3-one
  unnamed reaction, rxn60292; MetaCyc RXN-20583
Vanillylamine + 7-methyloctanoyl-CoA <=> CoA + H+ + Nordihydrocapsaicin
  unnamed reaction, rxn60293; dG'0 -5.4 +/- 0.6 kcal/mol (eQuilibrator); MetaCyc RXN-21143
NAD + (3S)-3-hydroxy-2-propylpentanoyl-CoA <=> NADH + H+ + 3-oxo-2-propylpentanoyl-CoA
  unnamed reaction, rxn60294; dG'0 6.4 +/- 0.3 kcal/mol (eQuilibrator); MetaCyc RXN-21767
ADP-D-glycero-D-manno-heptose + [alpha-D,D-Hep-(1->3)]2-alpha-D-Glu-(1->3)-[alpha-D-Glu-(1->6)]3-alpha-D,D-Hep-(1->3)-beta-L-Fuc-(1->3)-alpha-D-GlcNAc-diphospho-ditrans,octacis-undecaprenol <=> ADP + H+ + [alpha-D,D-Hep-(1->3)]3-alpha-D-Glu-(1->3)-[alpha-D-Glu-(1->6)]3-alpha-D,D-Hep-(1->3)-beta-L-Fuc-(1->3)-alpha-D-GlcNAc-diphospho-ditrans,octacis-undecaprenol
  unnamed reaction, rxn60295; MetaCyc RXN2DNV-25
H+ + 4-(1-methyl-2-pyrrolidinyl)-3-oxobutanoate => CO2 + Hygrine
  unnamed reaction, rxn60296; MetaCyc RXN-22716
Methanol + a mycofactocinone <=> Formaldehyde + a mycofactocinol
  unnamed reaction, rxn60297; MetaCyc RXN-11451
CDPethanolamine + Ceramides <=> CMP + H+ + an N-acyl-sphingoid 1-phosphoethanolamine
  unnamed reaction, rxn60298; MetaCyc RXN-23273
CDPcholine + a 1-palmitoyl-2-acyl-sn-glycerol <=> CMP + H+ + CPD-17523
  unnamed reaction, rxn60299; MetaCyc RXN-20567
NH3 + colibactin => H2O + H+ + precolibactin 16b
  unnamed reaction, rxn60300; MetaCyc RXN-21101
(16R)-ent-kauran-16,19-diol => (16R)-hydroxy-ent-kauran-19-oate
  unnamed reaction, rxn60301; MetaCyc RXN-21748; not balanced as written (MI:H:-3/O:1|CI:-1)
H2O + alpha-D-Kdo-(2->4)-alpha-D-Kdo-(2->6)-1-PEtN-lipid A (H. pylori) <=> KDO + alpha-D-Kdo-(2->6)-PEtN-lipid A (H. pylori)
  unnamed reaction, rxn60302; dG'0 -3.4 +/- 0.7 kcal/mol (eQuilibrator); MetaCyc RXN2DNV-10
2 Acetyl-CoA + alpha-L-Fuc-(1->2)-beta-D-Gal-(1->3)-alpha-D-GalNAc-(1->3)-alpha-D-GalNAc-diphospho-ditrans,octacis-undecaprenol <=> 2 CoA + 3,4-diacetyl-alpha-L-Fuc-(1->2)-beta-D-Gal-(1->3)-alpha-D-GalNAc-(1->3)-alpha-D-GalNAc-PP-Und
  unnamed reaction, rxn60303; MetaCyc RXN-22163
3-Sulfinoalanine + L-Cysteine-Desulfurases <=> L-Alanine + SoxY-Systeine-Sulfinate
  unnamed reaction, rxn60304; MetaCyc RXN-22695
O2 + (S)-Autumnaline + Reduced flavin <=> 2 H2O + H+ + Flavin + (S)-isoandrocymbine
  unnamed reaction, rxn60305; MetaCyc RXN-9206
Sucrose <=> D-Fructose + reuteran
  unnamed reaction, rxn60306; MetaCyc RXN-23252; not balanced as written (MI:C:126/H:212/O:106|CI:10000000)
H2O + a 2-lyso-(N-arachidonoyl)ethanolamine plasmalogen <=> H+ + Anandamide + 1-Alkenyl-phosphoglycerol
  unnamed reaction, rxn60307; MetaCyc RXN-20551
CDP-ribitol + 4-O-(D-ribitylphospho)-di[(2R)-1-glycerophospho]-N-acetyl-beta-D-mannosaminyl-(1->4)-N-acetyl-alpha-D-glucosaminyl-diphospho-ditrans,octacis-undecaprenol <=> CMP + H+ + CPD-19303
  unnamed reaction, rxn60308; MetaCyc RXN-18008; not balanced as written (MI:H:-1/O:-1/R:1)
1,2-Ethanediol => H2O + Acetaldehyde
  unnamed reaction, rxn60309; dG'0 -8.9 +/- 0.5 kcal/mol (eQuilibrator); MetaCyc RXN-21079
H2O + 3-Phosphopolynucleotides <=> Phosphate + a polynucleotide without a 3'-phosphate
  unnamed reaction, rxn60310; MetaCyc POLYNUCLEOTIDE-3-PHOSPHATASE-RXN
S-Adenosyl-L-methionine + cysteine-AMP <=> S-Adenosyl-homocysteine + H+ + (S-methyl-L-cysteinyl)adenylate
  unnamed reaction, rxn60311; MetaCyc RXN-21712
GDP-N-formyl-alpha-D-perosamine + alpha-D-Man-(1->3)-alpha-D-Man-(1->3)-beta-D-QuiNAc-PP-Und <=> GDP + H+ + alpha-D-Rha4NFo-(1->3)-alpha-D-Man-(1->3)-alpha-D-Man-(1->3)-beta-D-QuiNAc-PP-Und
  unnamed reaction, rxn60312; dG'0 -2.1 +/- 0.6 kcal/mol (eQuilibrator); MetaCyc RXN2B4Q-45
2 alpha-D-Rha4NAc-(1->3)-alpha-L-Fuc-(1->4)-beta-D-Glc-(1->3)-alpha-D-GalNAc-PP-Und <=> H+ + Bactoprenyl diphosphate + Escherichia coli serotype O:157 O antigen
  unnamed reaction, rxn60313; MetaCyc RXN-22143; not balanced as written (MI:C:28/H:45/N:2/O:18/R:1)
ATP + H+ + (3R)-3-isocyanylbutanoate <=> PPi + ((R)-3-isocyanylbutanoyl)adenylate
  unnamed reaction, rxn60314; MetaCyc RXN-22669
S-Adenosyl-L-methionine + Norajmaline <=> S-Adenosyl-homocysteine + Nbeta-methylnorajmaline
  unnamed reaction, rxn60315; MetaCyc RXN-19990
Glycolate + NAD-P-OR-NOP <=> Glyoxalate + H+ + NADH-P-OR-NOP
  unnamed reaction, rxn60316; MetaCyc RXN-23229
CDPcholine + an 1-acyl-2-arachidonoyl-sn-glycerol <=> CMP + H+ + 1-acyl-2-(5Z,8Z,11Z,14Z-eicosatetraenoyl)-sn-glycero-3-phosphocholine
  unnamed reaction, rxn60317; MetaCyc RXN-20533
H2O + cellobiosan => D-Glucose + 1,6-Anhydro-beta-D-glucose
  unnamed reaction, rxn60318; dG'0 -3.3 +/- 1.6 kcal/mol (dGPredictor); MetaCyc RXN-21055
12(R)-HPETE <=> (5Z,9E,14Z)-(11S,12S)-11,12-Epoxy-8-hydroxyeicosa-5,9,14-trienoic acid
  unnamed reaction, rxn60319; MetaCyc RXN-21585
0.5 O2 + 5,10-dihydro-9-dimethylallylphenazine 1-carboxylate => H2O + endophenazine A
  unnamed reaction, rxn60320; MetaCyc RXN-15416
H2O + L-5-N-hydroxyglutamine <=> L-Glutamate + H+ + Hydroxylamine
  unnamed reaction, rxn60321; MetaCyc RXN1R65-43
UDP-N-acetylglucosamine + alpha-D-Gal-(1->3)-alpha-D-GalNAc-PP-Und <=> UDP + H+ + beta-D-GlcNAc-(1->3)-alpha-D-Gal-(1->3)-GalNAc-PP-Und
  unnamed reaction, rxn60322; MetaCyc RXN-22120
FORMYL-THF-GLU-N + 3-aminosalicyl-[AntG acyl-carrier protein] <=> THF-GLU-N + 3-formamidosalicyl-[AntG acyl-carrier protein]
  unnamed reaction, rxn60323; MetaCyc RXN-23203
H2O + N-hexadecanoyl-1,2-diacyl-sn-glycero-3-phosphoethanolamine <=> H+ + Palmidrol + L-PHOSPHATIDATE
  unnamed reaction, rxn60324; MetaCyc RXN-20516
Angiotensin I + Leu-Val-Tyr-Ser tetrapeptide => H2O + synthetic tetradecapeptide renin substrate
  unnamed reaction, rxn60325; dG'0 1.3 +/- 0.5 kcal/mol (eQuilibrator); MetaCyc 3.4.21.54-RXN
D-3-HYDROXYACYL-COA <=> CoA
  unnamed reaction, rxn60326; MetaCyc RXN-21039; not balanced as written (MI:C:-4/H:-5/O:-2/R:-1)
Methanamine + 1-hydroxy-1-phenylpropan-2-one => H2O + H+ + (R)-2-Methylimino-1-phenylpropan-1-ol
  unnamed reaction, rxn60327; MetaCyc RXN-21559
Donor-H2 + Persulfurated-L-cysteine-desulfurases + a [bis(guanylyl molybdopterin) cofactor chaperone]-bis(guanylyl molybdopterin) cofactor <=> H2O + Acceptor + L-Cysteine-Desulfurases + sulfo-bis(guanylyl molybdopterin) cofactor
  unnamed reaction, rxn60328; MetaCyc RXN-21550; not balanced as written (CPDFORMERROR)
H2O + 4-(3-carboxy-3-oxo-propenyl)-2,3-dihydro-1H-pyrrole-2-carboxylate => H+ + Oxalate + (2S)-4-ethenyl-2,3-dihydro-1H-pyrrole-2-carboxylate
  unnamed reaction, rxn60329; MetaCyc RXN-12859
2 beta-D-Qui4NAc-(1->2)-[alpha-L-Rha-(1->3)]-alpha-D-Man-(1->4)-beta-D-Gal-(1->3)-alpha-D-GlcNAc-PP-Und <=> H+ + Bactoprenyl diphosphate + Escherichia coli serotype O:7 O antigen
  unnamed reaction, rxn60330; MetaCyc RXN-22099; not balanced as written (MI:C:32/H:51/N:2/O:23/R:1)
H2O + a peptidoglycan (L. plantarum) <=> a peptidoglycan with N-acetylmuramoyl-pentadepsipeptide at the non-reducing end (L. plantarum) + a peptidoglycan with N-acetyl-beta-D-glucosamine at the reducing end (L. plantarum)
  unnamed reaction, rxn60331; MetaCyc RXN-22612
H2O + a 4-O-methyl-D-glucurono-D-xylan <=> beta-D-xylosyl-(1->4)-[4-O-methyl-alpha-D-glucuronosyl-(1->2)]-beta-D-xylosyl-(1->4)-beta-D-xylosyl-(1->4)-D-xylose
  unnamed reaction, rxn60332; MetaCyc RXN-23177; not balanced as written (MI:C:-7/H:-9/O:-7/R:-2|CI:1)
S-Adenosyl-L-methionine <=> (R)-S-adenosyl-L-methionine
  unnamed reaction, rxn60333; dG'0 0.0 +/- 0.0 kcal/mol (eQuilibrator); MetaCyc RXN-20459
NADPH + O2 + H+ + decan-3-one => H2O + NADP + heptyl propanoate
  unnamed reaction, rxn60334; MetaCyc RXN-21011
2-Oxoglutarate + L-Phenylglycine <=> L-Glutamate + Benzoylformate
  unnamed reaction, rxn60335; dG'0 -1.6 +/- 0.5 kcal/mol (eQuilibrator); MetaCyc RXN-21531
O2 + Reduced flavin + preaspyridone A <=> 2 H2O + H+ + Flavin + aspyridone A
  unnamed reaction, rxn60336; MetaCyc RXN-15919
UDP-glucose + beta-D-Gal-(1->3)-alpha-D-GalNAc-diphospho-ditrans,octacis-undecaprenol <=> UDP + H+ + beta-D-Glcl-(1->3)-beta-D-Gal-(1->3)-alpha-D-GalNAc-diphospho-ditrans,octacis-undecaprenol
  unnamed reaction, rxn60337; dG'0 -1.4 +/- 0.6 kcal/mol (eQuilibrator); MetaCyc RXN-22079
H2O + Peptidoglycans <=> a peptidoglycan with N-acetylmuramoyl-pentapeptide at the non-reducing end + a peptidoglycan with N-acetyl-beta-D-glucosamine at the reducing end
  unnamed reaction, rxn60338; MetaCyc RXN-22591
Sedoheptulose7-phosphate <=> D-glycero-D-galacto-heptose 7-phosphate
  unnamed reaction, rxn60339; dG'0 0.6 +/- 0.6 kcal/mol (eQuilibrator); MetaCyc RXN-23154
Acetyl-CoA + deacetyl-lanatoside C <=> CoA + lanatoside C
  unnamed reaction, rxn60340; dG'0 1.7 +/- 0.6 kcal/mol (eQuilibrator); MetaCyc RXN-20981
S-Adenosyl-L-methionine + avenanthramide C <=> S-Adenosyl-homocysteine + H+ + avenanthramide B
  unnamed reaction, rxn60341; MetaCyc RXN-21514
H2O + creatinine phosphate => Phosphate + Creatinine
  unnamed reaction, rxn60342; MetaCyc RXN-22063
L-1-PHOSPHATIDYL-ETHANOLAMINE + core oligosaccharide-lipid A (E. coli K-12 core type) (no GlcNAc) <=> 1,2-Diacyl-sn-glycerol + lipid A-core oligosaccharide phosphoethanolamine (KdoII)
  unnamed reaction, rxn60343; MetaCyc RXN-22561
H2O + SEP-540 => Phosphate + SEP-460
  unnamed reaction, rxn60344; dG'0 -3.3 +/- 1.5 kcal/mol (dGPredictor); MetaCyc RXN-23138
(4R,5R)-4,5-dihydroxycyclohex-2-ene-1-carbonyl-CoA => H2O + (5R)-5-hydroxycyclohexa-1,3-diene-1-carbonyl-CoA
  unnamed reaction, rxn60345; dG'0 -14.5 +/- 0.7 kcal/mol (eQuilibrator); MetaCyc RXN-20419
3-dehydro-alpha-D-glucose => H2O + 3-dehydrolevoglucosan
  unnamed reaction, rxn60346; MetaCyc RXN-20953
4-hydroxy-1,17-dioxo-2,3-seco-androstan-3-oyl-CoA => Acetyl-CoA + 2,5-seco-3,4-dinorandrost-1,5,17-trione
  unnamed reaction, rxn60347; dG'0 -5.7 +/- 0.5 kcal/mol (eQuilibrator); MetaCyc RXN-21492
UDP-glucose + beta-D-Man-(1->2)-alpha-D-Man-(1->2)-alpha-D-Man-(1->2)-beta-D-Man-(1->3)-GlcNAc-PP-undecaprenol <=> UDP + H+ + beta-D-Man-(1->2)-[alpha-D-Glc-(1->3)]-alpha-D-Man-(1->2)-alpha-D-Man-(1->2)-beta-D-Man-(1->3)-alpha-D-GlcNAc-PP-undecaprenol
  unnamed reaction, rxn60348; dG'0 -1.4 +/- 0.6 kcal/mol (eQuilibrator); MetaCyc RXN-22047
H2O + NAD + L-sorbosone 2,6-lactone <=> NADH + 2 H+ + L-Sorbosonate
  unnamed reaction, rxn60349; dG'0 -7.1 +/- 0.6 kcal/mol (eQuilibrator); MetaCyc RXN-9069
20 Oxidized-ferredoxins + 2,3-bis-O-sesterterpanyl-sn-glycerol 1-phosphate <=> 20 H+ + 20 Reduced-ferredoxins + 2,3-bis-O-geranylfarnesyl-sn-glycerol 1-phosphate
  unnamed reaction, rxn60350; MetaCyc RXN-23121
ATP + Glycine + gamma-L-glutamyl-(S)-2-aminobutanoate <=> ADP + Phosphate + H+ + N-{(2S)-1-[(carboxymethyl)amino]-1-oxobutan-2-yl}-L-glutamine
  unnamed reaction, rxn60351; dG'0 -3.8 +/- 0.6 kcal/mol (eQuilibrator); MetaCyc RXN-20401
H2O + D-apionolactone => H+ + D-apionate
  unnamed reaction, rxn60352; dG'0 -5.7 +/- 0.6 kcal/mol (eQuilibrator); MetaCyc RXN-20932
H2O + NAD-P-OR-NOP + 2-undecylpyrrole <=> H+ + NADH-P-OR-NOP + 5-undecyl-1,2-dihydropyrrol-3-one
  unnamed reaction, rxn60353; MetaCyc RXN1A0-6098
H2O + Protein N6,N6-dimethyl-L-lysine + Acceptor <=> Formaldehyde + CPD-8581 + Donor-H2
  unnamed reaction, rxn60354; MetaCyc RXN66-607; not balanced as written (CPDFORMERROR)
H2O + NAD + 3,23-dioxo-23,24-bisnorchol-4-ene => NADH + 2 H+ + 3-one-23,24-bisnorchol-4-en-22-oate
  unnamed reaction, rxn60355; dG'0 -8.6 +/- 0.4 kcal/mol (eQuilibrator); MetaCyc RXN-21474
2 D-Abequosyl-D-mannosyl-rhamnosyl-D-galactose-1-diphospholipid <=> H+ + Bactoprenyl diphosphate + Salmonella enterica serotype O:4 (B1) O antigen
  unnamed reaction, rxn60356; MetaCyc RXN-22031; not balanced as written (MI:C:24/H:39/O:17/R:1)
H2O + an ultra-long-chain fatty acyl-CoA <=> CoA + H+ + an ultra-long-chain fatty acid
  unnamed reaction, rxn60357; MetaCyc RXN-23033
H+ + N,N-dihydroxy-L-leucine => H2O + CO2 + 3-Methylbutyraldehyde oxime
  unnamed reaction, rxn60358; MetaCyc RXN-20909
UDP-xylose + eugenyl-O-beta-D-glucopyranoside <=> UDP + H+ + eugenol O-beta-D-xylopyranosyl-(1->6)-O-beta-D-glucopyranoside
  unnamed reaction, rxn60359; dG'0 -3.8 +/- 0.5 kcal/mol (eQuilibrator); MetaCyc RXN18C3-55
ATP + CoA + 7-methyloctanoate <=> ADP + Phosphate + 7-methyloctanoyl-CoA
  unnamed reaction, rxn60360; dG'0 -0.3 +/- 1.5 kcal/mol (dGPredictor); MetaCyc RXN-21446
H2O + O2 + (2S)-2-amino-4-pent-4-enoate => NH3 + H2O2 + 2-keto-4-pentenoate
  unnamed reaction, rxn60361; MetaCyc RXN-22500
ATP + CoA + 4-phenylbutanoic acid <=> PPi + AMP + 4-phenylbutanoyl-Coa
  unnamed reaction, rxn60362; dG'0 -3.2 +/- 1.6 kcal/mol (dGPredictor); MetaCyc RXN-20890
Isovaleryl-CoA + sucrose-3-isobutanoyl-4-isovalerate <=> CoA + sucrose-3-isobutanoyl-4-isovaleroyl-3'-isovalerate
  sucrose-3-isobutanoyl-4-isovaleryl-3,-isovaleroyltransferase, rxn60363; dG'0 0.2 +/- 0.6 kcal/mol (eQuilibrator); MetaCyc RXN18C3-38
O2 + Docosahexaenoic acid + Donor-H2 <=> H2O + Acceptor + (4Z,7E,10Z,13Z,15Z,17R,19Z)-17-hydroxydocosa 4,7,10,13,15,19-hexaenoate
  unnamed reaction, rxn60364; MetaCyc RXN66-498; not balanced as written (CPDFORMERROR)
H2O + N-butylformamide => Formate + Butylamine
  unnamed reaction, rxn60365; MetaCyc RXN-21418
H2O + Galactosyl-fucosyl-galactosyl-R <=> Galactose + alpha-L-Fucosyl-(1->2)-D-galactosyl-R
  unnamed reaction, rxn60366; MetaCyc RXN-21993
H2O + UDP-3-O-[(3R)-3-hydroxyacyl]-N-acetyl-alpha-D-glucosamine <=> Acetate + UDP-3-O-[(3R)-3-hydroxyacyl]-alpha-D-glucosamine
  unnamed reaction, rxn60367; MetaCyc RXN-22481
NADP + 5-HETE <=> NADPH + H+ + 5-OxoETE
  unnamed reaction, rxn60368; dG'0 6.4 +/- 0.3 kcal/mol (eQuilibrator); MetaCyc RXN-22994
Sphingoid + ACYL-COA <=> CoA + H+ + Ceramide
  unnamed reaction, rxn60369; MetaCyc RXN-20352
NADH + H+ + solanid-4-en-3-one <=> NAD + solanid-3-one
  unnamed reaction, rxn60370; MetaCyc RXN18C3-240
CDP-4-dehydro-6-deoxy-D-glucose <=> CDP-4-dehydro-6-deoxy-alpha-D-gulose
  unnamed reaction, rxn60371; MetaCyc RXN-21378
O2 + Reduced flavin + 17-hydroxybrexanolone <=> H2O + Acetate + 2 H+ + Androsterone + Flavin
  unnamed reaction, rxn60372; MetaCyc RXN-21976
NAD + L-glucopyranose <=> NADH + H+ + L-glucono-1,5-lactone
  L-glucose 1-dehydrogenase (NAD+), rxn60373; dG'0 -1.1 +/- 0.7 kcal/mol (openTECR); MetaCyc RXN-13771
O2 + Reduced flavin + dehydroabietadiene <=> H2O + H+ + Ferruginol + Flavin
  unnamed reaction, rxn60374; MetaCyc RXN-16786
UDP-glucose + (heptosyl)3-Kdo2-lipid A-phosphate (E. coli) <=> UDP + H+ + glucosyl-(heptosyl)3-Kdo2-lipid A-phosphate
  unnamed reaction, rxn60375; dG'0 -1.4 +/- 0.6 kcal/mol (eQuilibrator); MetaCyc RXN-22463
Glyceraldehyde3-phosphate + 6-deoxy-6-sulfo-D-fructose <=> D-Xylulose5-phosphate + 4-deoxy-4-sulfo-D-erythrose
  unnamed reaction, rxn60376; dG'0 0.5 +/- 0.4 kcal/mol (eQuilibrator); MetaCyc RXN-22969
Deferoxamine + Fe+3 <=> 3 H+ + ferrioxamine B
  unnamed reaction, rxn60377; MetaCyc RXN-20797
Solasodine + UDP-D-galactopyranose <=> UDP + H+ + solasodine 3-O-beta-D-galactoside
  unnamed reaction, rxn60378; dG'0 -1.5 +/- 0.5 kcal/mol (eQuilibrator); MetaCyc RXN18C3-13
O2 + 2 H+ + Dosanex + 2 Reduced-ferredoxins <=> H2O + Formaldehyde + 2 Oxidized-ferredoxins + 3-(3-chloro-4-methoxylphenyl)-1-methylurea
  unnamed reaction, rxn60379; MetaCyc RXN-21360
UDP-glucose + N-Acetyl-alpha-D-galactosaminyl-diphospho-ditrans,octacis-undecaprenol <=> UDP + H+ + alpha-D-Glc-(1->3)-alpha-D-GalNAc-PP-Und
  unnamed reaction, rxn60380; dG'0 -1.4 +/- 0.6 kcal/mol (eQuilibrator); MetaCyc RXN-21960
O2 + (+)-Limonene + Reduced flavin <=> H2O + H+ + (+)-trans-Carveol + Flavin
  unnamed reaction, rxn60381; MetaCyc RXN-10746
H2O + ALPHA_ACETYLGLUCOSAMINIDES <=> Alcohol + N-Acetyl-D-glucosamine
  unnamed reaction, rxn60382; MetaCyc 3.2.1.50-RXN
H+ + rifsaliniketal => CO2 + salinisporamycin A
  unnamed reaction, rxn60383; MetaCyc RXN-20298
Sucrose + 2 Cytochromes-C-Oxidized <=> 2 H+ + 3-Ketosucrose + 2 Cytochromes-C-Reduced
  unnamed reaction, rxn60384; MetaCyc GLUCOSIDE-3-DEHYDROGENASE-RXN
O2 + Eicosapentaenoic acid + Donor-H2 <=> H2O + Acceptor + 11-HEPE
  unnamed reaction, rxn60385; MetaCyc RXN-23514; not balanced as written (CPDFORMERROR)
Acetyl-CoA + 3-Oxoadipate <=> Succinyl-CoA + Acetoacetate
  3-oxoadipate cleavage enzyme, rxn60386; dG'0 -5.0 +/- 0.7 kcal/mol (eQuilibrator); MetaCyc RXN-20775
UDP-N-acetylglucosamine + Protein-L-serine-or-L-threonine <=> UDP + H+ + D-Glc-NAc--Glycoproteins
  unnamed reaction, rxn60387; MetaCyc RXN-15205
ATP + CoA + Ursodiol <=> PPi + AMP + Ursodeoxycholoyl-CoA
  unnamed reaction, rxn60388; dG'0 -3.2 +/- 1.6 kcal/mol (dGPredictor); MetaCyc RXN-21342
dTDP-rhamnose + beta-D-Gal-(1->3)-alpha-D-GalNAc-diphospho-ditrans,octacis-undecaprenol <=> H+ + dTDP + alpha-L-Rha-(1->4)-beta-D-Gal-(1->3)-alpha-D-GalNAc-PP-Und
  unnamed reaction, rxn60389; dG'0 -4.0 +/- 0.7 kcal/mol (eQuilibrator); MetaCyc RXN-21944
H2O + (4Z,7Z,10Z,13Z,15E,17S,19Z)-17-hydroxydocosa-4,7,10,13,15,19-hexaenoate => 2 GSH + (4Z,7Z,10Z,13Z,15E,17S,19Z)-17-hydroperoxydocosa-4,7,10,13,15,19-hexaenoate
  unnamed reaction, rxn60390; MetaCyc RXN-16206; not balanced as written (MI:C:-20/H:-30/N:-6/O:-12/S:-2|CI:2)
(R)-dihydrodaidzein <=> (S)-4',7-dihydroxyisoflavanone
  unnamed reaction, rxn60391; dG'0 0.0 +/- 0.0 kcal/mol (eQuilibrator); MetaCyc RXN-22410
H+ + Acceptor + leinamycin Z2 <=> Donor-H2 + 4'-deshydroxyleinamycin
  unnamed reaction, rxn60392; MetaCyc RXN-22919; not balanced as written (CPDFORMERROR)
NAD + 5-Deoxy-5-aminoshikimic acid <=> NADH + H+ + AminoDHS
  unnamed reaction, rxn60393; dG'0 2.2 +/- 0.4 kcal/mol (eQuilibrator); MetaCyc RXN-20253
prostaglandin H3 <=> thromboxane A3
  unnamed reaction, rxn60394; MetaCyc RXN-23492
N-Acetyl-alpha-neuraminate => H2O + 2-Deoxy-2,3-dehydro-N-acetylneuraminic acid
  unnamed reaction, rxn60395; dG'0 -13.5 +/- 0.7 kcal/mol (eQuilibrator); MetaCyc RXN0-7368
UDP-glucose + 6-O-acetyl-beta-D-Glc-(1->4)-beta-D-Glc-(1->3)-alpha-D-Gal-PP-Und <=> UDP + H+ + D-Glc-(1->4)-6-O-acetyl-beta-D-Glc-(1->4)-beta-D-Glc-(1->3)-alpha-D-Gal-PP-Und
  unnamed reaction, rxn60396; dG'0 -1.4 +/- 0.6 kcal/mol (eQuilibrator); MetaCyc RXN-21325
UDP-2-acetamido-2-deoxy-alpha-D-galacturonamide + alpha-L-Rha-(1->2)-alpha-L-Rha-(1->3)-alpha-L-Rha-(1->2)-alpha-L-Rha-(1->3)-alpha-D-GlcNAc-PP-Und <=> UDP + H+ + alpha-GalNAcAN-(1->2)-alpha-L-Rha-(1->2)-alpha-L-Rha-(1->3)-alpha-L-Rha-(1->2)-alpha-L-Rha-(1->3)-alpha-D-GlcNAc-PP-Und
  unnamed reaction, rxn60397; dG'0 -2.1 +/- 0.5 kcal/mol (eQuilibrator); MetaCyc RXN-21928
3 NADPH + 3 H+ + nitarsone (V) => 2 H2O + 3 NADP + arsanilate
  unnamed reaction, rxn60398; MetaCyc RXN-22373
UDP-glucose + cicerin => UDP + H+ + cicerin-7-O-glucoside
  unnamed reaction, rxn60399; dG'0 -18.3 +/- 0.5 kcal/mol (eQuilibrator); MetaCyc RXN-22901
Butyryl-CoA + Cholesterol <=> CoA + cholesteryl butanoate
  unnamed reaction, rxn60400; dG'0 0.2 +/- 0.6 kcal/mol (eQuilibrator); MetaCyc RXN-20228
H2O + Cadusafos <=> H+ + Ethanol + bis(sec-butylsulfanyl)phosphinate
  unnamed reaction, rxn60401; MetaCyc RXN-20735
H2O + CO2 + NAD-P-OR-NOP + N(6)-[(2S,3R)-2-amino-8-carboxyoctan-3-yl]-L-lysine residue <=> 3 H+ + CPD-8649 + NADH-P-OR-NOP + (7R,8S)-8-amino-7-(carboxyamino)nonanoate
  unnamed reaction, rxn60402; MetaCyc RXN-21309
UDP-D-galactopyranose + alpha-D-GlcNAc-(1->4)-beta-D-Gal-(1->3)-alpha-D-GlcNAc-PP-undecaprenol <=> UDP + H+ + beta-D-Gal-(1->4)-alpha-D-GlcNAc-(1->4)-beta-D-Gal-(1->3)-alpha-D-GlcNAc-PP-undecaprenol
  unnamed reaction, rxn60403; dG'0 -1.5 +/- 0.5 kcal/mol (eQuilibrator); MetaCyc RXN-21911
Donor-H2 + 2 tyrindoleninone <=> Acceptor + tyriverdin
  unnamed reaction, rxn60404; MetaCyc RXN-22345; not balanced as written (CPDFORMERROR)
NADPH + O2 + H+ + S-Allyl-L-cysteine => H2O + NADP + Alliin
  unnamed reaction, rxn60405; MetaCyc RXN-8905
FADH2 + crotonobetainyl-CoA => FAD + gamma-butyrobetainyl-CoA
  unnamed reaction, rxn60406; MetaCyc RXN-22885
O2 + 2 H+ + 2 Reduced-ferredoxins + (7R)-7-hydroxyluteothin <=> 2 H2O + Aureothin + 2 Oxidized-ferredoxins
  unnamed reaction, rxn60407; MetaCyc RXN-20212
H+ + Phytyl diphosphate + chlorophyllide b2 <=> PPi + chlorophyll b2
  unnamed reaction, rxn60408; MetaCyc RXN-21291
GDP-beta-L-fucose + beta-D-Ribf-(1->4)-[alpha-L-Fuc-(1->2)]-beta-D-Gal-(1->3)-alpha-D-GlcNAc-PP-undecaprenol <=> GDP + H+ + alpha-L-Fuc-(1->3)-beta-D-Ribf-(1->4)-[alpha-L-Fuc-(1->2)]-beta-D-Gal-(1->3)-alpha-D-GlcNAc-PP-Und
  unnamed reaction, rxn60409; dG'0 -2.1 +/- 0.6 kcal/mol (eQuilibrator); MetaCyc RXN-21895
arsinous acid <=> arsinite
  unnamed reaction, rxn60410; dG'0 0.0 +/- 0.0 kcal/mol (eQuilibrator); MetaCyc RXN-22314
S-Adenosyl-L-methionine + caldarcheaol <=> S-Adenosyl-homocysteine + H+ + BDGT-0
  unnamed reaction, rxn60411; MetaCyc RXN-22867
LTD4 <=> 11-trans-leukotriene D4
  unnamed reaction, rxn60412; dG'0 0.0 +/- 0.0 kcal/mol (eQuilibrator); MetaCyc RXN-23436
H2O + a purine base lesion in DNA <=> 5-Phospho-terminated-DNAs + 4-keto-2-pentenal + 3-Prime-Phosphate-Terminated-DNAs + Modified-Bases
  unnamed reaction, rxn60413; MetaCyc RXN-21266; not balanced as written (CPDFORMERROR)
GDP-L-colitose + alpha-D-Glc-(1->4)-alpha-D-Gal-(1->3)-alpha-D-GlcNAc-diphospho-ditrans,octacis-undecaprenol <=> GDP + H+ + alpha-D-Col-(1->3)-alpha-D-Glc-(1->4)-alpha-D-Gal-(1->3)-alpha-D-GlcNAc-PP-Und
  unnamed reaction, rxn60414; dG'0 -2.1 +/- 0.6 kcal/mol (eQuilibrator); MetaCyc RXN-21880
2 alpha-L-Rha-(1->2)-alpha-L-Rha-(1->3)-beta-L-Rha-(1->4)-alpha-D-GlcNAc-PP-Und <=> H+ + Bactoprenyl diphosphate + Escherichia coli serotype O:50 O antigen
  unnamed reaction, rxn60415; MetaCyc RXN-22294; not balanced as written (MI:C:26/H:42/N:1/O:17/R:1)
O2 + Reduced flavin + 6-oxocholestanol <=> H2O + H+ + Flavin + 28-norcathasterone
  unnamed reaction, rxn60416; MetaCyc RXN-22835
Sucrose + 1-6-alpha-D-glucan <=> D-Fructose + a (1->6)-alpha-glucan containing a (1->3)-alpha-D-glucose branch
  unnamed reaction, rxn60417; MetaCyc RXN-20158
H2O + Thromboxane A2 <=> thromboxane B2
  unnamed reaction, rxn60418; MetaCyc RXN-23416
NAD + a D-guloside <=> NADH + H+
  unnamed reaction, rxn60419; MetaCyc RXN-20680; not balanced as written (MI:C:-6/H:-9/O:-6/R:-1)
H2O + Phenylacetyl-CoA + 2 Quinones <=> Phenylglyoxylyl-CoA
  unnamed reaction, rxn60420; MetaCyc 1.17.5.1-RXN; not balanced as written (MI:C:-12/H:-4/O:-4/R:-8)
H2O + NAD + (R)-3-hydroxybutanal => NADH + 2 H+ + (R)-3-Hydroxybutanoate
  unnamed reaction, rxn60421; dG'0 -11.3 +/- 0.7 kcal/mol (eQuilibrator); MetaCyc RXN-21863
Methanol + Xanthommatin => H2O + alpha3-methoxyxanthommatin
  unnamed reaction, rxn60422; MetaCyc RXN-22276
O2 + 2 H+ + (5R)-Albaflavenol + 2 Reduced-ferredoxins <=> 2 H2O + Albaflavenone + 2 Oxidized-ferredoxins
  epi-isozizaene 5-monooxygenase, rxn60423; MetaCyc RXN-9353
O2 + 2 H+ + Limonene + 2 Reduced-ferredoxins <=> H2O + Perillyl alcohol + 2 Oxidized-ferredoxins
  unnamed reaction, rxn60424; MetaCyc RXN-20137
NAD + 2-deoxy-ribonate <=> NADH + H+ + 2-deoxy-3-dehydro-D-ribonate
  unnamed reaction, rxn60425; dG'0 6.4 +/- 0.3 kcal/mol (eQuilibrator); MetaCyc RXN-20663
(3S)-3,4-dihydroxybutanoyl-CoA <=> H2O + OH-crotonyl-CoA
  unnamed reaction, rxn60426; dG'0 0.6 +/- 0.4 kcal/mol (eQuilibrator); MetaCyc RXN-21223
Ethanol + Acyl-CoA <=> CoA + a medium-chain acyl ethyl ester
  unnamed reaction, rxn60427; MetaCyc RXN3O-9872; not balanced as written (MI:C:5/H:10)
GDP-mannose + P. gingivalis allosaminyl-phosphoglycerol-lipid A (penta-acylated) <=> GDP + H+ + P. gingivalis alpha-D-mannosyl-[allosaminyl]-phosphoglycerol-lipid A (penta-acylated)
  unnamed reaction, rxn60428; MetaCyc RXN-22260
H2O + an oxidized N-(1-deoxy-D-fructos-1-yl)amine <=> H+ + Aldehydes + (1-deoxy-D-fructos-1-yl)amine
  unnamed reaction, rxn60429; MetaCyc RXN-22797
Formaldehyde + 3-methyl-2-(2-phenylethyl)quinazolin-4-one => (3S)-4-methyl-3-(2-phenylethyl)-1,3-dihydro-1,4-benzodiazepine-2,5-dione
  unnamed reaction, rxn60430; MetaCyc RXN-23361
ferroheme oP2 => H2O + ferroheme oP1
  unnamed reaction, rxn60431; MetaCyc RXN-20646
S-Adenosyl-L-methionine + (2S)-4-ethenyl-2,3-dihydro-1H-pyrrole-2-carboxylate <=> S-Adenosyl-homocysteine + H+ + (2S)-4-(prop-1-en-1-yl)-2,3-dihydro-1H-pyrrole-2-carboxylate
  unnamed reaction, rxn60432; MetaCyc RXN-21205
O2 + Vinorine + Reduced flavin <=> H2O + H+ + Flavin + 21-epi-vomilenine
  unnamed reaction, rxn60433; MetaCyc 1.14.13.75-RXN
H2O + GDP + H+ + a [protein]-L-histidyl-(5')phosphonato-AACA-[mRNA] <=> PPi + Protein-Histidines + a 5'-(5'-triphosphoguanosine)-AACA-[mRNA]
  unnamed reaction, rxn60434; MetaCyc RXN-21825
4 H2O + 2 Fe+3 + Protein-Histidines + N(6)-(pyridoxal phosphate)-L-lysine residue <=> 3 H+ + 3-Oxopropanoate + 4-Amino-5-phosphomethyl-2-methylpyrimidine + 2 Fe+2 + BCCP-monomers + (2S)-2-amino-5-hydroxy-4-oxopentanoate residue
  unnamed reaction, rxn60435; MetaCyc RXN3O-3797
ATP + lipid A disaccharide (P. gingivalis) <=> ADP + H+ + lipid IVA (P. gingivalis)
  unnamed reaction, rxn60436; dG'0 -2.6 +/- 0.4 kcal/mol (eQuilibrator); MetaCyc RXN-22238
L-Leucine + D-Glucose <=> H2O + N-(1-deoxy-D-fructos-1-yl)-L-leucine
  unnamed reaction, rxn60437; MetaCyc RXN-22774